Caption: Simplified schematic depiction of the major signalling cascades in filamentous fungal cell factories. MAPK cascades are initiated at the plasma membrane by two main processes. Firstly, a G protein’s α subunit activates a protein activated kinase (PAK), which phosphorylates an MAPKKK. Secondly, in the two-component signal transduction system, a transmembrane histidine kinase (HK) is activated by extracellular ligands and a response regulator (REG) activates a histidine-containing phospho-transmitter (HP) that subsequently activates MAPK signalling. Alternatively, mechanosensors such as WSC receptors [] at the cell surface are activated by cell wall perturbation, which activate MAPK cascades via GTPases (e.g. Rho1) and protein kinase C (PkcA). Once active, a phosphorelay system between MAPKKK, MAPKK and MAPK results in phosphorylation of downstream transcription factors. In the PKA/cAMP pathway, a G-protein coupled receptor (GPCR) is activated at the plasma membrane and ultimately the G protein’s α subunit (α-sub) dissociates from the GPCR complex and activates an adenylyl cyclase (AC). This, in turn, catalyses the conversion of ATP into cAMP. Increases in concentration of the second messenger cAMP activates protein kinase A (PKA), which phosphorylates various target proteins, including transcription factors. These enter the nucleus and regulate diverse responses. In calcium signalling, low- and high-affinity Ca2+ influx systems are activated at the plasma membrane. Ca2+ ions bind and activate calmodulin (CaM), which in turn binds to subunit A of the protein calcineurin (CnaA). Once activated, calcineurin dephosphorylates the transcription factor CrzA, which causes elevated expression of genes necessary for growth and diverse stress responses. Depicted are exemplar transcription factors that regulate filamentous growth (BrlA, StuA, FlbA, CrzA), cell wall integrity (CrzA, MsnA, RlmA), adaption to carbon limitation (CreA) and nitrogen limitation (AreA). All pathways have critical control of filamentous growth, fungal morphology, and development. Gene names are taken from A. niger or the model organism A. nidulans. Note that extensive cross talk occurs between pathways, and that in this schematic not all possible membrane receptors, signalling proteins, or transcription factors are depicted. Interested readers are guided to excellent reviews which cover fungal signalling cascades in greater depth ([, ])
Paper: Moulding the mould: understanding and reprogramming filamentous fungal growth and morphogenesis for next generation cell factories. Timothy C. Cairns, et al. Biotechnol Biofuels. 2019;12:77. PMC6446404, F5
Pathway figure: Simplified schematic depiction of the major signalling cascades in filamentous fungal cell factories
